flagellar protein FlbC
KEGG ortholog K02384
Symbol: flbC
